Uranyl (cpd17038) in ModelSEED biochemistry

formula O2U, charge 0, mass 0.0

Consumed in:
- mql7 [outside] + Uranyl [inside] <=> 2 H+ [inside] + Menaquinone 7 [outside] + Uranium dioxide [inside] (rxn13754)
- methymenaquinol 7 [outside] + Uranyl [inside] <=> 2 H+ [inside] + methylmenaquinone 7 [outside] + Uranium dioxide [inside] (rxn13755)